Organism: Homo sapiens
Assembly: Heterotetramer

Components:
- RBX1 (E3 ubiquitin-protein ligase RBX1, UniProt P62877), 1 copy
- SKP1 (S-phase kinase-associated protein 1, UniProt P63208), 1 copy
- CUL1 (Cullin-1, UniProt Q13616), 1 copy
- FBXL6 (F-box/LRR-repeat protein 6, UniProt Q8N531), 1 copy

EC: 2.3.2.27
PDB structures: 1LDJ
Evidence: biological system reconstruction evidence based on paralogy evidence used in manual assertion (ECO:0005546)
References: PMID 32576198, PMID 11961546, PMID 15520277, PMID 33234069, PMID 34445249

Complex: SCF E3 ubiquitin ligase complex, FBXL6 variant
Complex Portal accession: CPX-2516
Also called: CRL1-FBXL6 complex; SCF-FBXL6 complex

E3 ubiquitin ligase which catalyzes the transfer of ubiquitin from an E2 enzyme to a substrate bound to a substrate receptor by promoting the formation of an isopeptide bond between the Ub carboxy-terminus and specific lysine side chains on the substrate. SCF-FBXL6 target proteins include the molecular chaperone HSP90AA1 (P07900). Ubiquitinaton at Lys-63 stabilizes this protein which in turn activates the cell cycle regulator MYC (P01106). May also play role in the quality control of neosynthesized mitochondrial proteins in coordination with the ribosome quality control complex (CPX-2656).

Properties: The cullin protein (CUL1) acts as an assembly factor that provides a scaffold for assembly of a RING box-domain protein (RBX1), the adaptor protein (SKP1) and a substrate receptor. CUL1 consists of an N-terminal helical region that adopts a long stalk-like structure and binds the SKP1-F box protein, and a C-terminal globular domain that binds RBX1. CUL1 binds the SKP1-F box protein complex through the N-terminal portion of its first cullin repeat interacting with both SKP1 and the F-box motif

Gene Ontology: SCF-dependent proteasomal ubiquitin-dependent protein catabolic process (GO:0031146); SCF ubiquitin ligase complex (GO:0019005); ubiquitin binding (GO:0043130); ubiquitin protein ligase activity (GO:0061630)